FAM47E-STBD1 (Homo sapiens): relations recorded in Comparative Toxicogenomics Database

FAM47E-STBD1 is affected by acrolein [PMID 32699268]; alpha-pinene [PMID 32699268]; cisplatin [PMID 27392435]; ozone [PMID 32699268, 35430440]; urethane [PMID 28818685]; volatile organic compound [PMID 32699268].